iIS312_Epimastigote: Glutamate metabolism
Organism: Trypanosoma cruzi Dm28c
4 reactions and 2 genes.

1. Glutamate dehydrogenase  NAD (GLUDxi), EC 1.4.1.3, 1.4.1.2, 1.4.1.4
   L-Glutamate + H2O + NAD+ ⇌ 2-Oxoglutarate + H+ + NADH + Ammonium  (cytosol)
   Genes: TCDM_03103

2. Glutamate dehydrogenase (NADP) (GLUDy), EC 1.4.1.13, 1.4.1.3, 1.4.1.4
   L-Glutamate + H2O + NADP+ ⇌ 2-Oxoglutarate + H+ + NADPH + Ammonium  (cytosol)
   Genes: TCDM_10134

3. Glutamate dehydrogenase (NADP), mitochondrial (GLUDym), EC 1.4.1.13, 1.4.1.3, 1.4.1.4
   L-Glutamate + H2O + NADP+ ⇌ 2-Oxoglutarate + H+ + NADPH + Ammonium  (mitochondria)
   Genes: TCDM_10134

4. Glutamate dehydrogenase, mitochondria (GDHm), EC 1.4.1.3, 1.4.1.2, 1.4.1.4
   L-Glutamate + H2O + NAD+ ⇌ 2-Oxoglutarate + H+ + NADH + Ammonium  (mitochondria)
   Genes: TCDM_03103